An enzyme

[Reaction]
- ATP + 4-methyl-5-(2-hydroxyethyl)thiazole = ADP + 4-methyl-5-(2-phosphooxyethyl)thiazole

[Reactions in KEGG]
- ATP + 5-(2-Hydroxyethyl)-4-methylthiazole <=> ADP + 4-Methyl-5-(2-phosphooxyethyl)thiazole (R04448)

[Substrates]
- ATP; 4-methyl-5-(2-hydroxyethyl)thiazole

[Products]
- ADP; 4-methyl-5-(2-phosphooxyethyl)thiazole

[Pathways]
- Thiamine metabolism (map00730)
- Metabolic pathways (map01100)

Name of this enzyme: hydroxyethylthiazole kinase
EC 2.7.1.50
Class: Transferases > Transferring phosphorus-containing groups > Phosphotransferases with an alcohol group as acceptor
Systematic name: ATP:4-methyl-5-(2-hydroxyethyl)thiazole 2-phosphotransferase
Also called: hydroxyethylthiazole kinase (phosphorylating); 4-methyl-5-(beta-hydroxyethyl)thiazole kinase

[Orthologs]
- hydroxyethylthiazole kinase (thiM, K00878): Arabidopsis AT3G24030; E. coli thiM
- thiamine-phosphate diphosphorylase / hydroxyethylthiazole kinase (THI6, K14154): budding yeast THI6

[History]
- EC 2.7.1.50 created 1965

[References]
- Lewin et al. The biosynthesis of thiamine. III. Mechanism of enzymatic formation of the pyrophosphate ester of 2-methyl-4-amino-5-hydroxymethylpyrimidine. J Biol Chem 236:2768-2771 (1961)
